The functional role of cardiac T-tubules explored in a model of rat ventricular myocytes (CellML model, repository biosimulations/biosimulations-physiome)

Publication: PMID 16608703

This is a CellML 1.1 model. The units have been checked and are valid, and the model is valid CellML. Unfortunately the model is not able to be integrated in OpenCell at this point.
ABSTRACT: The morphology of the cardiac transverse-axial tubular system (TATS) has been known for decades, but its function has received little attention. To explore the possible role of this system in the physiological modulation of electrical and contractile activity, we have developed a mathematical model of rat ventricular cardiomyocytes in which the TATS is described as a single compartment. The geometrical characteristics of the TATS, the biophysical characteristics of ion transporters and their distribution between surface and tubular membranes were based on available experimental data. Biophysically realistic values of mean access resistance to the tubular lumen and time constants for ion exchange with the bulk extracellular solution were included. The fraction of membrane in the TATS was set to 56%. The action potentials initiated in current-clamp mode are accompanied by transient K+ accumulation and transient Ca2+ depletion in the TATS lumen. The amplitude of these changes relative to external ion concentrations was studied at steady-state stimulation frequencies of 1-5Hz. Ca2+ depletion increased from 7 to 13.1% with stimulation frequency, while K+ accumulation decreased from 4.1 to 2.7%. These ionic changes (particularly Ca2+ depletion) implicated significant decrease of intracellular Ca2+ load at frequencies natural for rat heart.
The original paper reference is cited below:
"The functional role of cardiac T-tubules explored in a model of rat ventricular myocytes" - Michal Pasek, Jiri Simurda, and Georges Christe, 2006, Philosophical Transactions of The Royal Society A, 81, 3029-3051. PubMed ID: 16608703
Note that this model is based on a quantitative description of electrical activity of the rat ventricular myocyte proposed by Pandit et al. (2001), which has also been described in CellML and can be found in the CellML Model Respository.

Component model_parameters
  values: R = 8310 joule per kilomole kelvin, T = 295 kelvin, F = 96500 coulomb per mole, Na_e = 140 millimolar, Ca_e = 1.2 millimolar, K_e = 5.4 millimolar, Rot = 83.33 ohm per cm2, radiust = 1.5e-05 cm, ptcm = 3e+07 per cm, Smtot = 0.0001 cm2
  Vc = Smtot / 7850
  Vmyo = Vc * 0.585
  VSRup = Vc * 0.0315
  VSRrel = Vc * 0.0035
  Vd = Vc * 7.5e-05
  Sms = Smtot - 4400 * Vc
  Smt = Smtot - Sms
  pt = ptcm * Sms
  Lt = Smt / (2 * 3.14159 * radiust * pt)
  Vt = 3.14159 * radiust^2 * Lt * pt
  Cmt = Smt * 1
  Cms = Sms * 1
  Rst = Rot * Lt / 2 / (3.14159 * radiust^2 * pt)
Component common_current
  values: R_st = 20 kilo ohm
  i_circ = 1000 * (Vm_s - Vm_t) / R_st
Component SR_Ca_release_channel
  values: kap = 1.215e+13 per millimolar4 per second, kam = 576 per second, kbp = 4.05e+09 per millimolar3 per second, kbm = 1930 per second, kcp = 100 per second, kcm = 0.8 per second, F2 = 0.000383333, F3 = 6.45169e-11, F1 = 0.676065, F4 = 0.323555
  d(F1)/dtime = (-kap) * Ca_ss^4 * F1 + kam * F2
  d(F2)/dtime = kap * Ca_ss^4 * F1 - (kam * F2 + kbp * Ca_ss^3 * F2 + kcp * F2) + kbm * F3 + kcm * F4
  d(F3)/dtime = kbp * Ca_ss^3 * F2 - kbm * F3
  d(F4)/dtime = kcp * F2 - kcm * F4
  J_CaSRrel = 1800 * (F2 + F3) * (CaSRrel - Ca_ss)
Component SERCA2a_pump
  values: K_fb = 0.000168 millimolar, K_rb = 3.29 millimolar, Vmaxf = 0.4 millimolar per second, Vmaxr = 0.9 millimolar per second, K_SR = 1, N_fb = 1.2, N_rb = 1
  fb = (Ca_i / K_fb)^N_fb
  rb = (CaSRup / K_rb)^N_rb
  J_CaSRup = K_SR * (Vmaxf * fb - Vmaxr * rb) / (1 + fb + rb)
Component intracellular_and_SR_Ca_fluxes
  values: BTRHmax = 0.14 millimolar, BTRLmax = 0.07 millimolar, tau_tr = 0.02 second, tau_xfer = 0.008 second, BTRH = 0.928042 millimolar, BTRL = 0.0343178 millimolar, k_htrpn_plus = 20000 per millimolar per second, k_htrpn_minus = 0.07 per second, k_ltrpn_plus = 40000 per millimolar per second, k_ltrpn_minus = 40 per second
  J_tr = (CaSRup - CaSRrel) / tau_tr
  J_xfer = (Ca_ss - Ca_i) / tau_xfer
  J_BTRH = k_htrpn_plus * Ca_i * (1 - BTRH) - k_htrpn_minus * BTRH
  d(BTRH)/dtime = J_BTRH
  J_BTRL = k_ltrpn_plus * Ca_i * (1 - BTRL) - k_ltrpn_minus * BTRL
  d(BTRL)/dtime = J_BTRL
  J_trpn = J_BTRH + J_BTRL
Component ion_concentrations
  values: Na_i = 6.94358 millimolar, Ca_i = 3.54865e-05 millimolar, K_i = 137.533 millimolar, Na_t = 140.014 millimolar, Ca_t = 1.22714 millimolar, K_t = 5.36277 millimolar, Ca_ss = 4.31121e-05 millimolar, CaSRrel = 0.226382 millimolar, CaSRup = 0.227551 millimolar, K_mCMDN = 0.00238 millimolar, K_mCSQN = 0.8 millimolar, K_mEGTA = 0.00015 millimolar, CMDN_tot = 0.05 millimolar, CSQN_tot = 15 millimolar, EGTA_tot = 10 millimolar, tau_d = 0.008 second, STIMULATION = 1, time0 = 0 second
  d(Na_i)/dtime = (-(i_Na_s + i_Na_t + i_BNa_s + i_BNa_t + i_NaCa_s * 3 + i_NaCa_t * 3 + i_NaK_s * 3 + i_NaK_t * 3)) / (Vmyo * F)
  d(Na_t)/dtime = (i_Na_t + i_BNa_t + i_NaCa_t * 3 + i_NaK_t * 3) / (F - Jte_Na) / Vt
  i_Kext = {52 * (Sms + Smt) if STIMULATION = 1 and time - time0 < 0.001; otherwise 0}
  d(K_i)/dtime = (-(-i_Kext + i_fK_s + i_fK_t + i_Kss_s + i_Kss_t + i_K1_s + i_K1_t + i_BK_s + i_BK_t + i_NaK_s * (-2) + i_NaK_t * (-2) + i_Kto_s + i_Kto_t)) / (Vmyo * F)
  d(K_t)/dtime = (i_fK_t + i_Kss_t + i_K1_t + i_BK_t + i_NaK_t * (-2) + i_Kto_t) / (F - Jte_K) / Vt
  d(Ca_i)/dtime = 1 / (1 + CMDN_tot * K_mCMDN / (K_mCMDN + Ca_i)^2) * (((-2) * (i_NaCa_s + i_NaCa_t) + i_BCa_s + i_BCa_t + i_CaP_s + i_CaP_t) / ((-2) * Vmyo * F) + ((Ca_ss - Ca_i) * Vmyo / tau_d + J_CaSRrel - J_CaSRup) / Vmyo - (J_BTRH * BTRHmax + J_BTRL * BTRLmax))
  d(Ca_t)/dtime = (i_Ca_t + i_CaP_t + i_BCa_t + i_NaCa_t * (-2)) / (2 * F - Jte_Ca) / Vt
  d(Ca_ss)/dtime = 1 / (1 + CMDN_tot * K_mCMDN / (K_mCMDN + Ca_ss)^2) * (-(i_Ca_s + i_Ca_t)) / (2 * Vd * F + J_CaSRrel / Vd - (Ca_ss - Ca_i) * Vmyo / tau_d / Vd)
  d(CaSRrel)/dtime = 1 / (1 + CSQN_tot * K_mCSQN / (K_mCSQN + CaSRrel)^2) * (J_tr - J_CaSRrel)
  d(CaSRup)/dtime = J_CaSRup - J_tr
Component t_tubular_ion_fluxes
  values: tau_Na = 0.15 second, tau_Ca = 0.5 second, tau_K = 0.15 second
  Jte_Na = 1 * Vt / (tau_Na * (Na_t - Na_e))
  Jte_Ca = 1 * Vt / (tau_Ca * (Ca_t - Ca_e))
  Jte_K = 1 * Vt / (tau_K * (K_t - K_e))